Cross-regulation between the IL-1B/IL-18 processing inflammasome and other inflammatory cytokines
Cross-regulation between the IL-1β/IL-18 processing inflammasome and other inflammatory cytokines. Brianne R. Barker, et al. Curr Opin Immunol. ;23(5):591-597. PMC3380339, Figure 1

Recent evidence suggests that ASC has an inflammasome-independent role in the activation of MAP kinase and NF-κB signaling, which leads to the transcriptional activation of a panel of cytokines and chemokines. Inflammasome NLRs, including NLRP3 and NLRC5, and the inflammasome viral DNA sensors AIM2 and RIG-I have also been shown to influence the activation of NF-κB and subsequent activation of cytokine transcription. Additional evidence suggests that AIM2 may directly affect the induction of IFN-α by viruses through interaction with the RIG-I/MAVS complex. Recent evidence also suggests that caspase-1 may influence the production of additional cytokines that are processed through the unconventional secretory pathway.

Text mining of the figure suggests these Homo sapiens genes: IL1B, CASP1, AIM2, MAVS, CARD9, BCL10, HMGB1, RAB39A, CCL3, CCL20, IRF3
